Organism: Homo sapiens
Source: CollecTRI2
Regulator class: DNA-binding transcription factor
Content: signed links from curated resources and from text mining of abstracts (ExTRI2); counts in brackets are statements of an increase or a decrease

Activated targets (14):
- AHR (aryl hydrocarbon receptor): ExTRI2; PMID 23997114
- CYP1A1 (cytochrome P450 family 1 subfamily A member 1): ExTRI2; PMID 23997114
- E4F1 (E4F transcription factor 1): ExTRI2; PMID 1387083
- ETS1 (ETS proto-oncogene 1, transcription factor): ExTRI2 (2 up, 0 down); PMID 17913746, 10995766
- HPGDS (hematopoietic prostaglandin D synthase): ExTRI2; PMID 17681286
- HSPA4 (heat shock protein family A (Hsp70) member 4): ExTRI2; PMID 9621060
- IL6 (interleukin 6): ExTRI2; PMID 2511437
- JUN (Jun proto-oncogene, AP-1 transcription factor subunit): ExTRI2; PMID 10995766
- MAP1LC3B (microtubule associated protein 1 light chain 3 beta): ExTRI2; PMID 24416372
- MMP3 (matrix metallopeptidase 3): ExTRI2, SIGNOR (5 up, 0 down); PMID 7760812, 10995766, 17913746, 10849425
- MYC (MYC proto-oncogene, bHLH transcription factor): ExTRI2; PMID 17913746
- NFE2L2 (NFE2 like bZIP transcription factor 2): ExTRI2; PMID 24416372
- PAX6 (paired box 6): ExTRI2 (2 up, 0 down); PMID 21935435, 10995766
- SQSTM1 (sequestosome 1): ExTRI2; PMID 24416372

Repressed targets (2):
- ESR1 (estrogen receptor 1): ExTRI2 (0 up, 2 down); PMID 15831449
- MPO (myeloperoxidase): ExTRI2; PMID 17681286

Targets with no sign in the literature, given a positive sign by the database's default rules (5):
- CAT (catalase): ExTRI2; PMID 17681286
- CRIPTO3 (cripto, EGF-CFC family member 3): ExTRI2; PMID 9621060
- DRD1 (dopamine receptor D1): ExTRI2; PMID 12872983
- TCF4 (transcription factor 4): ExTRI2; PMID 32510763
- TDG (thymine DNA glycosylase): ExTRI2; PMID 32510763

Regulator: TCF20 (transcription factor 20)
